Relations of Homo sapiens 5beta-cholestane-3alpha,7alpha-diol in HumanCyc, through Pathway Commons
These relations were computed from reaction records, so a cited paper may support only one of the underlying steps.

5beta-cholestane-3alpha,7alpha-diol is used to produce 7alpha-hydroxy-5beta-cholestan-3-one [PMID 1554355, 1591235, 3459552].